A compound

Properties:
- Formula: C7H16N4O3
- Exact mass: 204.1222
- Mol weight: 204.23

This compound is (+)-gamma-Hydroxy-L-homoarginine.
KEGG compound C08286

Cross-references:
- CAS: 1616-99-5
- PubChem: 10484
- KNApSAcK: C00001369
- NIKKAJI: J2.765.522J
